L3MBTL2: pathway-derived functional interactions
Reactome functional interaction network. Organism: Homo sapiens.

- L3MBTL2 is acted on by [catalysis] PIAS1.
- L3MBTL2 is functionally linked, without direction, to [same complex, shared input] CBX3, E2F6, EHMT1, EHMT2, MAX, MGA, PCGF6, RING1, RNF2, TFDP1.
- L3MBTL2 is functionally linked, without direction, to [same complex] RYBP, YAF2.
- L3MBTL2 is functionally linked, without direction, to [shared input] SUMO2, UBE2I.